MNXR155654: Diacylglycerol kinase(18:0/20:5(5Z,8Z,11Z,14Z,17Z))

Reaction: 1,2-Diacyl-sn-glycerol(18:0/20:5(5Z,8Z,11Z,14Z,17Z)) (MNXM1091539) + ATP (MNXM3) = 1-octadecanoyl-2-5,8,11,14,17-eicosapentaenoyl-sn-glycerol-3-phosphate (MNXM1093551) + ADP (MNXM40333)
Not balanced or not checked.

The same reaction in each source database:
- BiGG DAGK_STC_EPA_c (Diacylglycerol kinase(18:0/20:5(5Z,8Z,11Z,14Z,17Z))): ADP C10H12N5O10P2 + H+ + 1-octadecanoyl-2-5,8,11,14,17-eicosapentaenoyl-sn-glycerol-3-phosphate = ATP C10H12N5O13P3 + 1,2-Diacyl-sn-glycerol(18:0/20:5(5Z,8Z,11Z,14Z,17Z))
